Estradiol
Platichthys flesus, Comparative Toxicogenomics Database, MeSH D004958

Estradiol results in increased expression of mRNA:
- DIABLO, GSR, GSTA (PMID 19945177)

Estradiol results in decreased activity of protein:
- G6PD (PMID 11856576)

Estradiol results in increased activity of protein:
- NQO1 (PMID 12088631)

Interactions in context:
- [Benzo(a)pyrene co-treated with Estradiol co-treated with Copper Sulfate] results in increased expression of CYP1A mRNA (PMID 19945177)
- Estradiol inhibits the reaction [Benzo(a)pyrene results in increased activity of CYP1A protein] (PMID 12088631)
- [Benzo(a)pyrene co-treated with Estradiol co-treated with Copper Sulfate] results in increased expression of DIABLO mRNA (PMID 19945177)
- [Benzo(a)pyrene co-treated with Estradiol co-treated with Copper Sulfate] results in increased expression of GSR mRNA (PMID 19945177)
- [Benzo(a)pyrene co-treated with Estradiol co-treated with Copper Sulfate] results in increased expression of GSTA mRNA (PMID 19945177)
- [Benzo(a)pyrene co-treated with Estradiol co-treated with Copper Sulfate] results in increased expression of SOD1 mRNA (PMID 19945177)
